hydrogen production VIII

Source: MetaCyc pathway diagram

Identifier: PWY-6785

Processes:
1. 2 a reduced ferredoxin [iron-sulfur] cluster + 2 H+ => H2 + 2 an oxidized ferredoxin [iron-sulfur] cluster
   catalysed by: Mbh hydrogenase (MbhE, MbhG, MbhI, MbhL, MbhM, MbhB, MbhD, MbhF, MbhN, MbhH, MbhJ, Mbh A, MbhC, MbhK); ech hydrogenase (EchB, EchE, EchD, EchA, EchC, EchF); ech hydrogenase (EchA, EchD, EchF, EchC, EchE, EchB)
